MNXR171044: reaction in the MetaNetX namespace

Reaction: N(6)-acetyl-L-lysyl-[protein] + H2O = L-lysyl-[protein] + acetate
Not balanced or not checked.

The same reaction in each source database:
- Rhea 58108: N(6)-acetyl-L-lysyl-[protein] + H2O = L-lysyl-[protein] + acetate
